Mid1: innate immunity interactions
Curated in InnateDB. Organism: Mus musculus.

- Tal1 interacts with Mid1 (physical association; Mid1 dna). chromatin immunoprecipitation assay, hematopoietic progenitor cell, hematopoietic cell line, PMID 19346495
- Zfp322a interacts with Mid1 (physical association; Mid1 dna). chromatin immunoprecipitation array, embryonic stem cell line, PMID 24550733